Curated chemical-gene interactions, Comparative Toxicogenomics Database
Organism: Oryzias latipes

The compound results in decreased expression of mRNA:
- CYP11B, GNRH-R2, HSD3B1, OL-VIT1 (PMID 24992288)

Compound: Propanil (MeSH D011411)
